# S-(Formylmethyl)glutathione
KEGG compound C14871

Properties
* Formula: C12H19N3O7S
* Exact mass: 349.0944
* Mol weight: 349.36

Reactions
* S-(Formylmethyl)glutathione <=> Thiodiacetic acid (R07114)
* S-(Formylmethyl)glutathione <=> Thiodiacetic acid sulfoxide (R07115)
* 2-Bromoacetaldehyde + Glutathione <=> S-(Formylmethyl)glutathione + Hydrobromic acid (R07116, EC 2.5.1.18)
* S-(Formylmethyl)glutathione <=> S-(2-Hydroxyethyl)glutathione (R07120)

Pathways
* Metabolism of xenobiotics by cytochrome P450 (map00980)

Cross-references
* PubChem: 17395869
* NIKKAJI: J2.789.623E
